MAGEB16 (Homo sapiens): relations recorded in Comparative Toxicogenomics Database

MAGEB16 is affected by benzo[a]pyrene [PMID 27901495]; cadmium atom [PMID 24376830].